(S)-allantoin degradation in Pseudomonas paraeruginosa (strain DSM 24068 / PA7) (Pseudomonas aeruginosa (strain PA7))

Class: Nitrogen metabolism

Member: Ureidoglycolate lyase, gene allA (PSPA7_3821), UniProt A6V7Z0, EC 4.3.2.3
  (S)-ureidoglycolate = urea + glyoxylate [RHEA:11304]
  Cofactors: Ni(2+)
  Evidence for the pathway: by sequence model

Sub-pathway: (S)-ureidoglycolate from allantoate (aminidohydrolase route)
Step 1 of 1: Probable allantoicase, gene alc (PSPA7_3820), UniProt A6V7Y9, EC 3.5.3.4
  allantoate + H2O = (S)-ureidoglycolate + urea [RHEA:11016]
  Evidence for the pathway: by sequence model
